(beta-L-Ara4N)2-(Kdo)2-lipid A (cpd40299) in ModelSEED biochemistry

formula C120H218N4O45P2, charge -2; SMILES CCCCCCCCCCCCCC(=O)O[C@H](CCCCCCCCCCC)CC(=O)O[C@@H]1[C@@H](NC(=O)C[C@@H](CCCCCCCCCCC)OC(=O)CCCCCCCCCCC)[C@H](OC[C@H]2O[C@H](OP(=O)([O-])O[C@H]3OC[C@H]([NH3+])[C@H](O)[C@H]3O)[C@H](NC(=O)C[C@H](O)CCCCCCCCCCC)[C@@H](OC(=O)C[C@H](O)CCCCCCCCCCC)[C@@H]2O)O[C@H](CO[C@]2(C(=O)[O-])C[C@@H](O[C@]3(C(=O)[O-])C[C@@H](O)[C@@H](O)[C@@H]([C@H](O)CO)O3)[C@@H](O)[C@@H]([C@H](O)CO)O2)[C@H]1OP(=O)([O-])O[C@H]1OC[C@H]([NH3+])[C@H](O)[C@H]1O; InChIKey RYVJLJVPSMBXLB-SWFLZAEGSA-L

Synonyms: 4'-beta-L-Ara4N-alpha-Kdo-(2->4)-alpha-Kdo-(2->6)-[P4'-beta-L-ara4N]-lipid A(2-)

ChEBI 71399

Formed in:
- kdo2-lipid a + 2 Undecaprenyl phosphate alpha-L-Ara4N <=> 2 di-trans,poly-cis-Undecaprenyl phosphate + (beta-L-Ara4N)2-(Kdo)2-lipid A (rxn50382)
- H2O [inside] + ATP [inside] + (beta-L-Ara4N)2-(Kdo)2-lipid A [inside] => ADP [inside] + Phosphate [inside] + H+ [inside] + (beta-L-Ara4N)2-(Kdo)2-lipid A [outside] (rxn50383)